# Onchidal
KEGG compound C20000
Also called: [E,(+)]-2-[(E)-2-Acetoxyethenyl]-4-(2,2-dimethyl-6-methylenecyclohexyl)-2-butenal

Properties:
  Formula: C17H24O3
  Exact mass: 276.1725
  Mol weight: 276.37

Classification:
  Natural toxins > Venoms > Mollusk venoms > Others

Cross-references:
  CAS: 67656-42-2
  PubChem: 135626466
  ChEBI: 181394
  KNApSAcK: C00011560
